Ethylmercuric Chloride
Rattus, Comparative Toxicogenomics Database, MeSH D005034

Ethylmercuric Chloride results in decreased activity of protein:
- GSTM1 (PMID 1793546)
